quercetin 4'-O-glucopyranoside
Danio rerio, Comparative Toxicogenomics Database, MeSH C110310

Effects on cell and tissue processes:
- quercetin 4'-O-glucopyranoside analog results in decreased angiogenesis, in Blood Vessels (PMID 22348123)
